Caption: Schematic diagram of proposed mechanism of reciprocal interaction between IP3 and ryanodine receptors in the induction of hyperalgesic priming. Activation of PKCε (in males, only) by the priming stimulus in the peripheral terminal of an IB4+ nociceptor (right side of figure) triggers a cascade of events that ultimately produces hyperalgesic priming (; ; ; ), which includes calcium release from ER and requires both ryanodine (RyR) and IP3 (IP3R) receptors, activation of αCaMKII, and cytoplasmic polyadenylation element binding protein (CPEB) (). Direct activation of RyR and IP3R also produces priming, in males and females. We hypothesize that release of calcium ions (Ca2+) from ER stores, causing a local increase in [Ca2+]i (dashed and magnified boxes, middle) (; , ) is a key factor required for the induction of priming. The suggested interaction between RyR and IP3R, by Ca2+ released through these ionotropic receptors, is shown in the magnified box. Once outside the ER, Ca2+ can activate nearby RyR and IP3R, increasing [Ca2+]i even more, via CICR, to reach a level high enough to trigger mechanisms, such as calmodulin and αCaMKII (, ; ), leading to induction of priming (). The ER calcium pump, SERCA, transports the Ca2+ released into the cytosol, back to stores, to refill them, restricting Ca2+ signals spatially and temporally, a “loop” mechanism that has been associated with the development of neuroplasticity (; ; ; ; ). Additional Ca2+ buffering in the cytosol limits the fast diffusion of Ca2+, supporting its local accumulation. Thus, the whole system of RyR and IP3R can be triggered by administration of IP3 or ryanodine. When the concentration of agonists reaches a certain level, the effective doses able to induce priming () (a), the local cascade of propagating CICR becomes self-supported. We believe this “small” (in the scale of the whole cell), but long-lasting, change in Ca2+ homeostasis is a crucial factor for the development of hyperalgesic priming. In contrast, when the Ca2+ signal produced is strong but of short duration, for example, that produced by calcium ionophore, due to the bell-shaped sensitivity of RyR and IP3R for [Ca2+]i, the production of the self-supported long-lasting local [Ca2+]i increase is prevented, and hyperalgesic priming does not develop. Although the direct interaction between the receptors is important to generate amplification, we consider Ca2+ a key mediator of the reported reciprocal modulation of RyR and IP3R, and the amount of Ca2+ initially released is the most important factor in the mechanism, regardless of which receptor is stimulated. This constitutes our paradigm of “the common (shared) amplifier,” postulating the amplification of Ca2+ signals produced by either input (RyR or IP3R), which explains the similarity in the difference between males and females in the sensitivity to be primed by either IP3 or ryanodine. Although this amplification system is present in both males and females, it is less potent in males (a 100,000-fold difference). In regard of the higher sensitivity of females to be primed by ryanodine or IP3, the action of estrogen on EsRα (left) potentiates the amplification system, likely by sensitizing the ER receptors, as suggested by previous reports: modulation of RyR by estrogen-PKA signaling () or potentiation of IP3R by estrogen through metabotropic glutamate receptor 1, phospholipase C, and generation of IP3 () (left, large arrow). This latter pathway could also result in tonic sensitization of IP3R in females, due to an increased basal IP3 levels. As shown in and , tonic activation of EsR in cultured male nociceptors, by incubation in the presence of β-estradiol, also potentiates their sensitivity to both ryanodine and IP3. This finding suggests that the sensitizing machinery of EsR is also present in males, but probably not active enough due to a lower level (or lack) of estrogen. Nevertheless, there is still a possibility that the EsRα-dependent sensitization in females (as well as in males, when activated) is indirect, due to the suppression of some blocking pathway active in males and females when EsRα is not stimulated. Although little is known about endogenous competitive antagonists shared by RyR and IP3R, according to our “shared amplification system paradigm,” suppression of either RyR and IP3R by their antagonists, including endogenous (; ; ), could indeed reduce the sensitivity of the whole system (as shown in , b). Whether this mechanism is involved in the observed difference between males and females in our study remains to be a determined.
Paper: Sexual Dimorphism in a Reciprocal Interaction of Ryanodine and IP3 Receptors in the Induction of Hyperalgesic Priming. Eugen V. Khomula, et al. J Neurosci. 2017 Feb 22;37(8):2032-2044. PMC5338754, F7
Pathway figure: Proposed mechanism of reciprocal interaction between IP3 and ryanodine receptors in the induction of hyperalgesic priming
